# AT5G51290, ceramide kinase (Arabidopsis thaliana)

Lipid-related gene in the LIPID MAPS Proteome Database (LMP010021). Gene ID 835203. UniProt Q6USK2.

Synonyms: MWD22.24; MWD22_24
Alternate names: ceramide kinase
EC Number: 2.7.1.138
Biophysicochemical Properties: Kinetic parameters: KM=24.4 uM for C8 ceramide {ECO:0000269 PubMed:14563678}; pH dependence: Optimum pH is 8.2 (at 30 degrees Celsius). {ECO:0000269 PubMed:14563678};
Catalytic Activity: ATP + ceramide = ADP + ceramide 1-phosphate. {ECO:0000269 PubMed:14563678}.
Cofactor: Name=Ca(2+); Xref=ChEBI:CHEBI:29108; Evidence={ECO:0000269 PubMed:14563678};
Disruption Phenotype: Enhanced apoptotic-like cell death late in development. {ECO:0000269 PubMed:14563678}.
Function: Catalyzes specifically the phosphorylation of ceramide to form ceramide 1-phosphate. Possesses high activity on ceramide analogs (C6, C8 synthetic ceramides) and lower activity on C6 and C8 dihydroceramides. Has weak activity on natural ceramides (a mixture of ceramides from bovine brain) and the synthetic substrate C2 ceramide. Has very poor activity on diacylglycerol and sphingosine. Ceramide is a critical sphingolipid metabolite that induces programmed cell death (PCD) in plants and ceramide-1- phosphate has a PCD suppressive effect. Thus, ceramide phosphorylation plays a role in the modulation of PCD and CERK activity is crucial for the maintenance of cell viability. {ECO:0000269 PubMed:14563678}.
Induction: By infection with bacterial pathogen P.syringae. {ECO:0000269 PubMed:14563678}.
Similarity: Contains 1 DAGKc domain. {ECO:0000255 PROSITE- ProRule:PRU00783}.
KEGG pathways: Sphingolipid metabolism
BioCyc pathways: sphingolipid biosynthesis (plants)
Reactome pathways: Glycosphingolipid metabolism; Sphingolipid metabolism
GO function: ATP binding (IEA); calcium ion binding (IDA); ceramide kinase activity (IDA); diacylglycerol kinase activity (IEA); NAD+ kinase activity (IEA)
GO process: cell death (IMP); ceramide metabolic process (IDA); lipid phosphorylation (IDA); protein kinase C-activating G-protein coupled receptor signaling pathway (IEA); regulation of programmed cell death (IMP)
Domains: ATP-NAD kinase-like domain; Diacylglycerol kinase, catalytic domain